(S)-3-Hydroxy-2-methylpropionyl-CoA (cpd23280) in ModelSEED biochemistry

formula C25H38N7O18P3S, charge -4, mass 853.0; SMILES C[C@@H](CO)C(=O)SCCNC(=O)CCNC(=O)[C@H](O)C(C)(C)COP(=O)([O-])OP(=O)([O-])OC[C@H]1O[C@@H](n2cnc3c(N)ncnc32)[C@H](O)[C@@H]1OP(=O)([O-])[O-]; InChIKey WWEOGFZEFHPUAM-UQCJFRAESA-J

Synonyms: (S)-3-hydroxy-2-methylpropanoyl-CoA; (S)-3-hydroxy-isobutanoyl-CoA; (S)-3-hydroxy-isobutyryl-CoA; (S)-3-hydroxy-isobutyryl-coenzyme A; (S)-3-hydroxy-2-methylpropanoyl-coenzyme A(4-); (S)-3-hydroxyisobutanoyl-CoA; (S)-3-hydroxyisobutanoyl-CoA(4-); (S)-beta-hydroxy-isobutyryl-CoA

MetaCyc CPD-12173; ChEBI 62611; BiGG 3hibutcoa

Consumed in:
- H2O + (S)-3-Hydroxy-2-methylpropionyl-CoA => CoA + H+ + (S)-3-Hydroxyisobutyric acid (rxn17759, EC 3.1.2.4)
- (S)-3-Hydroxy-2-methylpropionyl-CoA <=> H2O + Methacrylyl-CoA (rxn20198, EC 4.2.1.17)